NANOGP8 (Nanog homeobox retrogene P8)
Homo sapiens, CollecTRI

Content: signed transcription factor to target gene interactions collected from curated and text-mined resources

Repressed targets (4):
- JUN (Jun proto-oncogene, AP-1 transcription factor subunit): SIGNOR; PMID 23839044
- KDM3A (lysine demethylase 3A): SIGNOR; PMID 23918801
- FGFR2 (fibroblast growth factor receptor 2): SIGNOR; PMID 23839044
- BMP5 (bone morphogenetic protein 5): SIGNOR; PMID 23839044
